Guanine Nucleotides
Canis lupus familiaris, Comparative Toxicogenomics Database, MeSH D006150

Interactions in context:
- Guanine Nucleotides inhibits the reaction [Clonidine binds to NISCH protein] (PMID 24120658)
- Guanine Nucleotides inhibits the reaction [Naphazoline binds to NISCH protein] (PMID 24120658)
